Increased SARS-CoV-2 production leads to Intestinal barrier, disruption
Key event relationship 2546, AOP-Wiki
Upstream event: Increased SARS-CoV-2 production
Downstream event: Intestinal barrier, disruption

Part of:
- Binding of SARS-CoV-2 to ACE2 in enterocytes leads to intestinal barrier disruption (AOP 422)

Biological plausibility:
Within the host cell, the new virions are assembled (KE1847) and to release viral particles, the virus promotes host lysis, leading to cell death and compromising the integrity of the epithelial monolayer. The intestinal barrier is ensured by the integrity of the monolayer epithelium (via cell integrity and tight junctions (TJ)/adherens proteins), together with the chemical barrier, the mucosal layer and the cellular immune system located in the lamina propria (KE1931). Alternatively, TJs might be altered following SARS-CoV-2 infection enhancing paracellular permeability. In addition, the mucus layer and/or the cellular immune system might be perturbed.

Uncertainties and inconsistencies:
While the biological plausibility was high, currently, there is not enough evidence to support that enterocyte massive cell death following SARS-CoV-2 infection occurs systematically. Number of cases showing histomorphologic changes due intestinal infection by SARS-CoV-2 is still limited.

Known modulating factors:
10.20944/preprints202206.0121.v1 (p.26-27)